Pathway: dUMP biosynthesis
Organism: Mycobacterium avium (strain 104)

Class: Pyrimidine metabolism

Sub-pathway: dUMP from dCTP
Step 1 of 1: dCTP deaminase, dUMP-forming, gene dcd (MAV_4828), UniProt A0QM15, EC 3.5.4.30
  dCTP + 2 H2O = dUMP + NH4(+) + diphosphate [RHEA:19205]
  Evidence for the pathway: by sequence model

Sub-pathway: dUMP from dCTP (dUTP route)
Step 2 of 2: Deoxyuridine 5'-triphosphate nucleotidohydrolase, gene dut (MAV_3589), UniProt A0QIM8, EC 3.6.1.23
  dUTP + H2O = dUMP + diphosphate + H(+) [RHEA:10248]
  Cofactors: Mg(2+)
  Evidence for the pathway: by sequence model
